MNXR157479: reaction in the MetaNetX namespace

Reaction: Fluvastatin-CoA form (MNXM744700) [side 1] = Fluvastatin-CoA form (MNXM744700) [side 2]
Mass and charge balanced. Transport between compartments.
Compounds:
- Fluvastatin-CoA form (MNXM744700; biggM:fvscoa)

The same reaction in each source database:
- BiGG FVSCOAitx: Fluvastatin-CoA form [peroxisome] = Fluvastatin-CoA form [cytosol]
